Caption: TMB-directed immunotherapy approaches at the Champalimaud Centre for the Unknown. The schematic shows strategies aimed at therapeutic targeting of private (personalized and patient-specific) and shared (often driver) mutations. For personalized therapy, CD4+ and CD8+ T-cells from TIL or peripheral blood expressing a highly diverse TCR αβ repertoire recognizing a private neoepitopes can be procured. HLA-matched, healthy donor-derived TCRs have also been shown to recognize patient-specific neoepitopes (). Personalized cancer vaccines, comprising private neoepitopes as a peptide formulation or as RNA constructs, promote durable immune responses in patients with advanced cancer. Autologous B-cells can be used as a source of APCs as well as cytokine producers, in addition to their differentiation into plasma cells to secrete tumor antigen-specific antibodies in vivo. Approaches targeting shared mutations serve as excellent ‘off-the-shelf’ options which can be used for larger groups of patients simultaneously. Cancer vaccines based on shared mutations are also clinically important, provided the patients’ HLA profiles are matched to the epitope binding characteristics. Antibodies derived from tumor-infiltrating B-cells or from peripheral blood B-cells targeting surface-bound shared neoantigens may mediating cellular cytotoxicity and aid in the development of CAR T-cells. Gene therapy to correct shared driver mutations may promote tumor susceptibility to immune attack. Immune checkpoint blockade has been placed between the two domains as its clinical activity targets both private and shared mutated targets. Similarly, NK, TCR γδ T-cells and possibly NKT T-cells or MAIT-cells may be instrumental in patients presenting with private and/or shared HLA pathway mutations and can be derived from allogeneic sources for treatment.
Paper: Targeting Neoepitopes to Treat Solid Malignancies: Immunosurgery. Eric de Sousa, et al. Front Immunol. 2021;12:592031. PMC8320363, F2
Pathway figure: Targeting Neoepitopes to Treat Solid Malignancies: Immunosurgery
